Mir1247 (MGI:MGI:4834215)
GO-CAM causal activity model. Organism: Mus musculus.

Annotated activities:
- Mir1247 acts causally upstream of or within miRNA-mediated gene silencing by inhibition of translation [sequence orthology: PMID 24014021]